Regulator: FLO8
Species: Saccharomyces cerevisiae S288C
Database: Saccharomyces Genome Database
Regulator gene: YER109C, pseudo

Activated targets (3):
- FLO1 (YAR050W), flocculin FLO1: cellular response to glucose starvation; chromatin immunoprecipitation-PCR, cellular response to glucose starvation
- FLO11 (YIR019C), Flo11p: cellular response to glucose starvation; nucleic acid binding, pseudohyphal growth; Northern assay
- CUP9 (YPL177C), Cup9p: reporter gene assay, pseudohyphal growth

Targets with no stated sign (1):
- STA1: chromatin immunoprecipitation-PCR, cellular response to glucose starvation
